Dnah7a (MGI:MGI:2685838)
Organism: Mus musculus
Type: Gene Ontology causal activity model

Other statements:
- Dnah7a (located in cilium) [GO_REF:0000008]
- Dnah7a (part of inner dynein arm) [PMID 9373155]